Pathway figure: Tight Junctions, the Key Factor in Virus-Related Disease
Paper: Tight Junctions, the Key Factor in Virus-Related Disease. Guofei Ding, et al. Pathogens. 2022 Oct;11(10):1200. PMC9611889, F2
Automatic matches of the figure's words to Mus musculus gene names (unchecked): Ps, Jun, Ocln

Caption: Multiple viruses regulate TJs expression through the innate immune pathway. HIV infection can activate MAPK, thereby upregulating NF-κB, and disrupting TJs, and the NF-κB and MAPK pathways involved by IL-17 participate in the repair process of the barrier. ZIKV infection can over activate the ERK/MAPK pathway and destroy BTB. Inflammatory cytokines/chemokines caused by JEV infection, such as IP-10 can regulate the expression of TJs, which is considered as the main cause of BBB destruction. Early JEV infection leads to significant upregulation of IP-10, which induces TNF-α via the JNK-c-Jun signaling pathway, and TNF-α directly contributes to BBB decomposition by inhibiting the expression of ZO-1, OCLN, and CLDN-5. DENV infection downregulates the ex-pression of TNF-α, cause a significant decrease in ZO-1 expression and peripheral localization in epithelial and endothelial cells. In the process of RABV infection, IFN-λ maintains the integrity of ZO-1 in the BBB to reduce neuroinflammation. Meanwhile, the downregulation of ZO-1 and OCLN is resulted from the activating JNK/MAPK pathway by PCV2 infection.
